Pathway figure: Berberine exerts its antineoplastic effects by reversing the Warburg effect via downregulation of the Akt/mTOR/GLUT1 signaling pathway
Paper: Berberine exerts its antineoplastic effects by reversing the Warburg effect via downregulation of the Akt/mTOR/GLUT1 signaling pathway. Xiao-Hong Guo, et al. Oncol Rep. 2021 Dec;46(6):253. PMC8548812, F5

Caption: Proposed underlying mechanism of the antineoplastic effects of BBR, which involves the reversal of the Warburg effect via downregulating the Akt/mTOR/GLUT1 signaling pathway. Treatment with BBR downregulates the expression levels of p-Akt in cancer cells, which in turn downregulates the levels of its downstream signaling protein, p-mTOR. Subsequently, the binding between GIPC and GLUT1 is weakened, which results in the cytoplasmic retention of GLUT1. The weakened binding of GIPC with GLUT1 also strengthens the binding between Ubc9 and GLUT1, which leads to the post-translational degradation of GLUT1 and further diminishes the glucose transport function of GLUT1. Consequently, the glucose uptake capacity of cancer cells and ATP synthesis are decreased, therefore the Warburg effect of cancer cells is reversed, which contributes to the antineoplastic activity of BBR. BBR, berberine; Ubc9, ubiquitin conjugating enzyme E2 I; GIPC, Gα-interacting protein-interacting protein at the C-terminus; GLUT1, glucose transporter 1; p-, phosphorylated.
